LZIC (Homo sapiens): relations recorded in Comparative Toxicogenomics Database
Gene-to-gene relations here were derived automatically, often by joining two papers through a shared chemical. They need not mean that one gene acts on the other.

LZIC has its expression controlled by INS [PMID 28628672].
LZIC is affected by 2-methylcholine [PMID 21179406]; 3-isobutyl-1-methyl-7H-xanthine [PMID 28628672]; 4,4'-sulfonyldiphenol [PMID 34186270]; Bisphenol B [PMID 34186270]; Resveratrol [PMID 23557933]; all-trans-retinoic acid [PMID 23724009]; aristolochic acid A [PMID 33212167]; atrazine [PMID 22378314]; bisphenol A [PMID 28628672]; bisphenol F [PMID 28628672, 34186270]; copper(II) sulfate [PMID 19549813]; dexamethasone [PMID 28628672]; dicrotophos [PMID 28302478]; doxorubicin [PMID 29803840]; indometacin [PMID 28628672]; ivermectin [PMID 32959892]; methylparaben [PMID 31745603]; sunitinib [PMID 31533062]; torcetrapib [PMID 23228038].